Text mining of the figure suggests these Homo sapiens genes: PRR15L, WASL, BMF, RAB11FIP4, SNX11, DBH, CDC42, SH2B3, TERT, CDK4, CDKN2A, SKAP1, HOXB2, PARD6A, KNSTRN, CBX1, PLCB2, CYP19A1, WNT4, WT1, CDK6, MYC, HOXB9, TBX3, CCND1, SLC2A6, SURF4, BHLHE41, MED17, RXRA, TP53, AURKA, MED22, MLLT10, SSPN, SURF2, EEFSEC, HOXB8, EP300, BCL11A, NKD2, HEY2, RSL24D1, BAHD1, CACFD1, ADAMTS13, HOXB4, RPL7A, HOXB3, HOXB6, OBP2B, SRP14, GNL2, EIF2AK4, FAM163B, LPCAT1, ADAMTSL2, HOXB7, RPS12, ABO, RPS16, RPL19, SLC6A19, SLC6A18, STKLD1, RPL35, RPL18A, RPL8, GPR176, ANKRD63, SKIDA1

Caption: Network of candidate target genes found at endometrial cancer risk loci. The network and gene enrichment analyses were performed using STRING version 11.5 (https://string-db.org/). Genes enriched in the Wikipathways “androgen receptor signaling pathway” are highlighted blue and genes belonging to the “reproductive structure development” ontology are highlighted red.
Paper: 10 Years of GWAS discovery in endometrial cancer: Aetiology, function and translation. Xuemin Wang, et al. EBioMedicine. 2022 Mar;77:103895. PMC8881374, F2
Pathway figure: 10 Years of GWAS discovery in endometrial cancer: Aetiology, function and translation
